Organism: Mus musculus

Receptors in cell-cell communication lists:
1. Gucy1a1 (Guanylate cyclase soluble subunit alpha-1): listed by MEBOCOST; metabolite enzyme
2. Gucy1a2 (Guanylate cyclase soluble subunit alpha-2): listed by MEBOCOST; metabolite enzyme
3. Gucy1b1 (Guanylate cyclase soluble subunit beta-1): listed by MEBOCOST; metabolite enzyme
4. Gucy1b2 (Guanylate cyclase soluble subunit beta-2): listed by MEBOCOST; metabolite enzyme

Ligand: Carbon monoxide